MNXR163518: ubiquinol oxidase (electrogenic, proton-motive force generating)

Reaction: a ubiquinone (MNXM731777) + 2 e(-) (MNXM861) = Ubiquinol (MNXM90307)
Not balanced or not checked.
EC numbers: 7.1.1.7 (ubiquinol oxidase (electrogenic, proton-motive force generating))

The same reaction in each source database:
- KEGG R11885: 2 Ubiquinol <=> 2 Ubiquinone + 4 H+ + 4 e-
